Pathway figure: Regulatory network of MBP-1
Paper: The Biological Significance and Regulatory Mechanism of c-Myc Binding Protein 1 (MBP-1). Zijin Liu, et al. Int J Mol Sci. 2018 Dec;19(12):3868. PMC6320933, Figure 3
Possible Homo sapiens genes, matched automatically to the figure's text: MIR363, MEI1, PIGF, ERBB2

Caption: The regulatory network of MBP-1. Blue oval represents proteins; yellow rectangle represents genes; pink rectangle represents microRNA; orange rhombus represents signal pathway. Sharp arrow represents promotion of expression and blunt arrow represents inhibition of expression.
